Methylnitronitrosoguanidine
Rattus norvegicus, Comparative Toxicogenomics Database, MeSH D008769

Methylnitronitrosoguanidine results in increased expression of mRNA:
- Bdnf, C1qb, C1s, Enpp2, Fcer1a, Fcgr2a, Fgf10, Fst, Gjb2, Gzmf, HBA1, Igkc, Igsf6, Kctd12, Lipa, Mcpt1, Mst1, Nrp1, Reln, Rgs18, Ros1, Serpine1, SPI15, Tlr4 (PMID 15120970)
- Akt1, Bsg, Hif1a, Hmgb1, Ldha, Pik3cg, Slc16a3 (PMID 35103375)
- Ccnb1, Ccnd1, Nfkb1, Pcna, Rela (PMID 19851710)
- Ctnnb1, Kras, Map2k1, Pik3r1, Tgfb1 (PMID 28428697)
- Flt1, Mmp2, Mmp9 (PMID 20434464)
- IIGP1, Mx2, Ubd (PMID 12082013)
- Esr2 (PMID 22330348)

Methylnitronitrosoguanidine results in increased expression of protein:
- Cd14, Hes1, Hes6, Hif1a, Il6, Tlr2, Tnf, Vcam1 (PMID 36403744)
- Ikbkb, Nfkb1, Pcna, Rela (PMID 19851710)
- Ccnd1, Cdk4, Esr2 (PMID 21628965)
- Bcl2 (PMID 35103375)

Methylnitronitrosoguanidine results in decreased expression of mRNA:
- Acox2, Dcn, Gcgr, Hpgd, Hspa1a, Kitlg, Klf10, Postn (PMID 15120970)
- Gadd45a, Nfkbia (PMID 19851710)
- Reck, Timp2 (PMID 20434464)

Methylnitronitrosoguanidine results in decreased expression of protein:
- Bax, Casp3, Casp9 (PMID 35103375)
- Cdh1, Pgr, Pten (PMID 28428697)
- Cdkn1a, Nfkbia, Tp53 (PMID 19851710)
- Reck, Timp2 (PMID 20434464)

Methylnitronitrosoguanidine results in decreased secretion of protein:
- Alb (PMID 15772367)

Methylnitronitrosoguanidine results in decreased activity of protein:
- Cat (PMID 35103375)

Methylnitronitrosoguanidine results in increased expression of protein modified form:
- Nfkbia (PMID 19851710)

Methylnitronitrosoguanidine results in increased activity of protein:
- Nnmt (PMID 6652621)

Methylnitronitrosoguanidine results in increased acetylation of protein:
- Tp53 (PMID 17147953)

Interactions in context:
- corilagin inhibits the reaction [Methylnitronitrosoguanidine results in increased expression of AKT1 mRNA] (PMID 35103375)
- corilagin inhibits the reaction [Methylnitronitrosoguanidine results in decreased expression of BAX protein] (PMID 35103375)
- [Methylnitronitrosoguanidine co-treated with Sodium Chloride] results in decreased expression of BAX protein (PMID 16030430)
- corilagin inhibits the reaction [Methylnitronitrosoguanidine results in increased expression of BCL2 protein] (PMID 35103375)
- Lycopene inhibits the reaction [[Methylnitronitrosoguanidine co-treated with Sodium Chloride] results in increased expression of BCL2 protein] (PMID 16030430)
- [Methylnitronitrosoguanidine co-treated with Sodium Chloride] results in increased expression of BCL2 protein (PMID 16030430)
- [S-allylcysteine co-treated with Lycopene] inhibits the reaction [[Methylnitronitrosoguanidine co-treated with Sodium Chloride] results in increased expression of BCL2 protein] (PMID 16030430)
- S-allylcysteine inhibits the reaction [[Methylnitronitrosoguanidine co-treated with Sodium Chloride] results in increased expression of BCL2 protein] (PMID 16030430)
- weifuchun inhibits the reaction [Methylnitronitrosoguanidine results in increased expression of BCL2 protein] (PMID 36403744)
- [Methylnitronitrosoguanidine co-treated with Sodium Chloride] results in decreased expression of BCL2L11 protein (PMID 16030430)
- S-allylcysteine inhibits the reaction [[Methylnitronitrosoguanidine co-treated with Sodium Chloride] results in decreased expression of BCL2L11 protein] (PMID 16030430)
- corilagin inhibits the reaction [Methylnitronitrosoguanidine results in increased expression of BSG mRNA] (PMID 35103375)
- corilagin inhibits the reaction [Methylnitronitrosoguanidine results in decreased expression of CASP3 protein] (PMID 35103375)
- [Methylnitronitrosoguanidine co-treated with N-(oxo-5,6-dihydrophenanthridin-2-yl)-N,N-dimethylacetamide hydrochloride] results in increased activity of CASP3 protein (PMID 24476502)
- [Methylnitronitrosoguanidine co-treated with Sodium Chloride] results in decreased expression of CASP3 protein (PMID 16030430)
- [S-allylcysteine co-treated with Lycopene] inhibits the reaction [[Methylnitronitrosoguanidine co-treated with Sodium Chloride] results in decreased expression of CASP3 protein] (PMID 16030430)
- Lycopene inhibits the reaction [[Methylnitronitrosoguanidine co-treated with Sodium Chloride] results in decreased expression of CASP8 protein] (PMID 16030430)
- [Methylnitronitrosoguanidine co-treated with Sodium Chloride] results in decreased expression of CASP8 protein (PMID 16030430)
- [S-allylcysteine co-treated with Lycopene] inhibits the reaction [[Methylnitronitrosoguanidine co-treated with Sodium Chloride] results in decreased expression of CASP8 protein] (PMID 16030430)
- S-allylcysteine inhibits the reaction [[Methylnitronitrosoguanidine co-treated with Sodium Chloride] results in decreased expression of CASP8 protein] (PMID 16030430)
- corilagin inhibits the reaction [Methylnitronitrosoguanidine results in decreased expression of CASP9 protein] (PMID 35103375)
- corilagin inhibits the reaction [Methylnitronitrosoguanidine results in decreased activity of CAT protein] (PMID 35103375)
- Eugenol inhibits the reaction [Methylnitronitrosoguanidine results in increased expression of CCNB1 mRNA] (PMID 19851710)
- Eugenol inhibits the reaction [Methylnitronitrosoguanidine results in increased expression of CCND1 mRNA] (PMID 19851710)
- weifuchun inhibits the reaction [Methylnitronitrosoguanidine results in increased expression of CD14 protein] (PMID 36403744)
- geraniol inhibits the reaction [Methylnitronitrosoguanidine results in decreased expression of CDH1 protein] (PMID 28428697)
- weifuchun inhibits the reaction [Methylnitronitrosoguanidine results in increased expression of CDK4 protein] (PMID 36403744)
- Eugenol inhibits the reaction [Methylnitronitrosoguanidine results in decreased expression of CDKN1A protein] (PMID 19851710)
- geraniol inhibits the reaction [Methylnitronitrosoguanidine results in increased expression of CTNNB1 mRNA] (PMID 28428697)
- Eugenol inhibits the reaction [Methylnitronitrosoguanidine results in increased expression of FLT1 mRNA] (PMID 20434464)
- Eugenol inhibits the reaction [Methylnitronitrosoguanidine results in decreased expression of GADD45A mRNA] (PMID 19851710)
- weifuchun inhibits the reaction [Methylnitronitrosoguanidine results in increased expression of HES1 protein] (PMID 36403744)
- weifuchun inhibits the reaction [Methylnitronitrosoguanidine results in increased expression of HES6 protein] (PMID 36403744)
- corilagin inhibits the reaction [Methylnitronitrosoguanidine results in increased expression of HIF1A mRNA] (PMID 35103375)
- weifuchun inhibits the reaction [Methylnitronitrosoguanidine results in increased expression of HIF1A protein] (PMID 36403744)
- corilagin inhibits the reaction [Methylnitronitrosoguanidine results in increased expression of HMGB1 mRNA] (PMID 35103375)
- Eugenol inhibits the reaction [Methylnitronitrosoguanidine results in increased expression of IKBKB protein] (PMID 19851710)
- weifuchun inhibits the reaction [Methylnitronitrosoguanidine results in increased expression of IL6 protein] (PMID 36403744)
- geraniol inhibits the reaction [Methylnitronitrosoguanidine results in increased expression of KRAS mRNA] (PMID 28428697)
- corilagin inhibits the reaction [Methylnitronitrosoguanidine results in increased expression of LDHA mRNA] (PMID 35103375)
- geraniol inhibits the reaction [Methylnitronitrosoguanidine results in increased expression of MAP2K1 mRNA] (PMID 28428697)
- Eugenol inhibits the reaction [Methylnitronitrosoguanidine results in increased expression of and results in increased activity of MMP2 protein] (PMID 20434464)
- Eugenol inhibits the reaction [Methylnitronitrosoguanidine results in increased expression of MMP2 mRNA] (PMID 20434464)
- Methylnitronitrosoguanidine results in increased expression of and results in increased activity of MMP2 protein (PMID 20434464)
- Eugenol inhibits the reaction [Methylnitronitrosoguanidine results in increased expression of and results in increased activity of MMP9 protein] (PMID 20434464)
- Eugenol inhibits the reaction [Methylnitronitrosoguanidine results in increased expression of MMP9 mRNA] (PMID 20434464)
- Methylnitronitrosoguanidine results in increased expression of and results in increased activity of MMP9 protein (PMID 20434464)
- Eugenol inhibits the reaction [Methylnitronitrosoguanidine results in increased expression of NFKB1 mRNA] (PMID 19851710)
- Eugenol inhibits the reaction [Methylnitronitrosoguanidine results in increased expression of NFKB1 protein] (PMID 19851710)
- Eugenol inhibits the reaction [Methylnitronitrosoguanidine results in decreased expression of NFKBIA mRNA] (PMID 19851710)
- Eugenol inhibits the reaction [Methylnitronitrosoguanidine results in decreased expression of NFKBIA protein] (PMID 19851710)
- Eugenol inhibits the reaction [Methylnitronitrosoguanidine results in increased expression of NFKBIA protein modified form] (PMID 19851710)
- Eugenol inhibits the reaction [Methylnitronitrosoguanidine results in increased expression of PCNA mRNA] (PMID 19851710)
- Eugenol inhibits the reaction [Methylnitronitrosoguanidine results in increased expression of PCNA protein] (PMID 19851710)
- geraniol inhibits the reaction [Methylnitronitrosoguanidine results in increased expression of PCNA protein] (PMID 28428697)
- geraniol inhibits the reaction [Methylnitronitrosoguanidine results in decreased expression of PGR protein] (PMID 28428697)
- corilagin inhibits the reaction [Methylnitronitrosoguanidine results in increased expression of PIK3CG mRNA] (PMID 35103375)
- geraniol inhibits the reaction [Methylnitronitrosoguanidine results in increased expression of PIK3R1 mRNA] (PMID 28428697)
- geraniol inhibits the reaction [Methylnitronitrosoguanidine results in decreased expression of PTEN protein] (PMID 28428697)
- Eugenol inhibits the reaction [Methylnitronitrosoguanidine results in decreased expression of RECK mRNA] (PMID 20434464)
- Eugenol inhibits the reaction [Methylnitronitrosoguanidine results in decreased expression of RECK protein] (PMID 20434464)
- Eugenol inhibits the reaction [Methylnitronitrosoguanidine results in increased expression of RELA mRNA] (PMID 19851710)
- Eugenol inhibits the reaction [Methylnitronitrosoguanidine results in increased expression of RELA protein] (PMID 19851710)
- corilagin inhibits the reaction [Methylnitronitrosoguanidine results in increased expression of SLC16A3 mRNA] (PMID 35103375)
- geraniol inhibits the reaction [Methylnitronitrosoguanidine results in increased expression of TGFB1 mRNA] (PMID 28428697)
- Eugenol inhibits the reaction [Methylnitronitrosoguanidine results in decreased expression of TIMP2 mRNA] (PMID 20434464)
- Eugenol inhibits the reaction [Methylnitronitrosoguanidine results in decreased expression of TIMP2 protein] (PMID 20434464)
- weifuchun inhibits the reaction [Methylnitronitrosoguanidine results in increased expression of TLR2 protein] (PMID 36403744)
- weifuchun inhibits the reaction [Methylnitronitrosoguanidine results in increased expression of TNF protein] (PMID 36403744)
- Eugenol inhibits the reaction [Methylnitronitrosoguanidine results in decreased expression of TP53 protein] (PMID 19851710)
- Resveratrol inhibits the reaction [Methylnitronitrosoguanidine results in increased acetylation of TP53 protein] (PMID 17147953)
- weifuchun inhibits the reaction [Methylnitronitrosoguanidine results in increased expression of VCAM1 protein] (PMID 36403744)

Effects on cell and tissue processes:
- Methylnitronitrosoguanidine results in increased alkaline phosphatase activity, in Stomach (PMID 36403744)
- weifuchun inhibits the reaction [Methylnitronitrosoguanidine results in increased alkaline phosphatase activity], in Stomach (PMID 36403744)
- Methylnitronitrosoguanidine results in increased ATP metabolic process, in Hippocampus (PMID 22639866)
- [Methylnitronitrosoguanidine results in increased ATP metabolic process] which results in decreased abundance of Adenosine Triphosphate, in Hippocampus (PMID 22639866)
- [butyloxycarbonyl-aspartyl-fluoromethyl ketone co-treated with N-(oxo-5,6-dihydrophenanthridin-2-yl)-N,N-dimethylacetamide hydrochloride] inhibits the reaction [Methylnitronitrosoguanidine results in increased cell death], in Embryo, Mammalian, Cerebral Cortex, Microglia, Cells, Cultured (PMID 24476502)
- Methylnitronitrosoguanidine results in increased cell death, in Embryo, Mammalian, Cerebral Cortex, Microglia, Cells, Cultured (PMID 24476502)
- N-(oxo-5,6-dihydrophenanthridin-2-yl)-N,N-dimethylacetamide hydrochloride inhibits the reaction [Methylnitronitrosoguanidine results in increased cell death], in Embryo, Mammalian, Cerebral Cortex, Microglia, Cells, Cultured (PMID 24476502)
- butyloxycarbonyl-aspartyl-fluoromethyl ketone promotes the reaction [N-(oxo-5,6-dihydrophenanthridin-2-yl)-N,N-dimethylacetamide hydrochloride inhibits the reaction [Methylnitronitrosoguanidine results in decreased cellular metabolic process]], in Embryo, Mammalian, Cerebral Cortex, Microglia, Cells, Cultured (PMID 24476502)
- Methylnitronitrosoguanidine results in decreased cellular metabolic process, in Embryo, Mammalian, Cerebral Cortex, Microglia, Cells, Cultured (PMID 24476502)
- N-(oxo-5,6-dihydrophenanthridin-2-yl)-N,N-dimethylacetamide hydrochloride inhibits the reaction [Methylnitronitrosoguanidine results in decreased cellular metabolic process], in Embryo, Mammalian, Cerebral Cortex, Microglia, Cells, Cultured (PMID 24476502)
- corilagin inhibits the reaction [Methylnitronitrosoguanidine results in increased glutathione metabolic process], in Stomach (PMID 35103375)
- corilagin inhibits the reaction [Methylnitronitrosoguanidine results in increased glutathione metabolic process], in Liver (PMID 35103375)
- corilagin inhibits the reaction [[Methylnitronitrosoguanidine results in increased glutathione metabolic process] which results in decreased abundance of Glutathione], in Stomach (PMID 35103375)
- corilagin inhibits the reaction [[Methylnitronitrosoguanidine results in increased glutathione metabolic process] which results in decreased abundance of Glutathione], in Liver (PMID 35103375)
- Methylnitronitrosoguanidine results in increased glutathione metabolic process, in Stomach (PMID 35103375)
- Methylnitronitrosoguanidine results in increased glutathione metabolic process, in Liver (PMID 35103375)
- [Methylnitronitrosoguanidine results in increased glutathione metabolic process] which results in decreased abundance of Glutathione, in Stomach (PMID 35103375)
- [Methylnitronitrosoguanidine results in increased glutathione metabolic process] which results in decreased abundance of Glutathione, in Liver (PMID 35103375)
- corilagin inhibits the reaction [Methylnitronitrosoguanidine results in increased L-ascorbic acid metabolic process], in Stomach (PMID 35103375)
- corilagin inhibits the reaction [Methylnitronitrosoguanidine results in increased L-ascorbic acid metabolic process], in Liver (PMID 35103375)
- corilagin inhibits the reaction [[Methylnitronitrosoguanidine results in increased L-ascorbic acid metabolic process] which results in decreased abundance of Ascorbic Acid], in Stomach (PMID 35103375)
- corilagin inhibits the reaction [[Methylnitronitrosoguanidine results in increased L-ascorbic acid metabolic process] which results in decreased abundance of Ascorbic Acid], in Liver (PMID 35103375)
- Methylnitronitrosoguanidine results in increased L-ascorbic acid metabolic process, in Stomach (PMID 35103375)
- Methylnitronitrosoguanidine results in increased L-ascorbic acid metabolic process, in Liver (PMID 35103375)
- [Methylnitronitrosoguanidine results in increased L-ascorbic acid metabolic process] which results in decreased abundance of Ascorbic Acid, in Stomach (PMID 35103375)
- [Methylnitronitrosoguanidine results in increased L-ascorbic acid metabolic process] which results in decreased abundance of Ascorbic Acid, in Liver (PMID 35103375)
- corilagin inhibits the reaction [Methylnitronitrosoguanidine results in increased lipid oxidation], in Stomach (PMID 35103375)
- corilagin inhibits the reaction [Methylnitronitrosoguanidine results in increased lipid oxidation], in Liver (PMID 35103375)
- corilagin inhibits the reaction [[Methylnitronitrosoguanidine results in increased lipid oxidation] which results in increased abundance of Thiobarbituric Acid Reactive Substances], in Stomach (PMID 35103375)
- corilagin inhibits the reaction [[Methylnitronitrosoguanidine results in increased lipid oxidation] which results in increased abundance of Thiobarbituric Acid Reactive Substances], in Liver (PMID 35103375)
- Methylnitronitrosoguanidine results in increased lipid oxidation, in Stomach (PMID 35103375)
- Methylnitronitrosoguanidine results in increased lipid oxidation, in Liver (PMID 35103375)
- [Methylnitronitrosoguanidine results in increased lipid oxidation] which results in increased abundance of Thiobarbituric Acid Reactive Substances, in Stomach (PMID 35103375)
- [Methylnitronitrosoguanidine results in increased lipid oxidation] which results in increased abundance of Thiobarbituric Acid Reactive Substances, in Liver (PMID 35103375)
- Methylnitronitrosoguanidine results in decreased macrophage proliferation, in Blood (PMID 36403744)
- weifuchun inhibits the reaction [Methylnitronitrosoguanidine results in decreased macrophage proliferation], in Blood (PMID 36403744)
- Methylnitronitrosoguanidine results in increased NAD metabolic process, in Hippocampus (PMID 22639866)
- [Methylnitronitrosoguanidine results in increased NAD metabolic process] which results in decreased abundance of NAD, in Hippocampus (PMID 22639866)
- corilagin inhibits the reaction [Methylnitronitrosoguanidine results in increased negative regulation of apoptotic process], in Stomach (PMID 35103375)
- Methylnitronitrosoguanidine results in increased negative regulation of apoptotic process, in Stomach (PMID 35103375)
- corilagin inhibits the reaction [Methylnitronitrosoguanidine results in increased negative regulation of glutathione peroxidase activity], in Stomach (PMID 35103375)
- corilagin inhibits the reaction [Methylnitronitrosoguanidine results in increased negative regulation of glutathione peroxidase activity], in Liver (PMID 35103375)
- Methylnitronitrosoguanidine results in increased negative regulation of glutathione peroxidase activity, in Stomach (PMID 35103375)
- Methylnitronitrosoguanidine results in increased negative regulation of glutathione peroxidase activity, in Liver (PMID 35103375)
- corilagin inhibits the reaction [Methylnitronitrosoguanidine results in increased negative regulation of superoxide dismutase activity], in Stomach (PMID 35103375)
- corilagin inhibits the reaction [Methylnitronitrosoguanidine results in increased negative regulation of superoxide dismutase activity], in Liver (PMID 35103375)
- Methylnitronitrosoguanidine results in increased negative regulation of superoxide dismutase activity, in Stomach (PMID 35103375)
- Methylnitronitrosoguanidine results in increased negative regulation of superoxide dismutase activity, in Liver (PMID 35103375)
- Methylnitronitrosoguanidine results in increased protein poly-ADP-ribosylation, in Hippocampus (PMID 22639866)
- thieno(2,3-c)isoquinolin-5-one inhibits the reaction [Methylnitronitrosoguanidine results in increased protein poly-ADP-ribosylation], in Hippocampus (PMID 22639866)
- Methylnitronitrosoguanidine affects T cell proliferation, in Blood (PMID 36403744)
- weifuchun affects the reaction [Methylnitronitrosoguanidine affects T cell proliferation], in Blood (PMID 36403744)
- corilagin inhibits the reaction [Methylnitronitrosoguanidine results in increased vitamin E metabolic process], in Stomach (PMID 35103375)
- corilagin inhibits the reaction [Methylnitronitrosoguanidine results in increased vitamin E metabolic process], in Liver (PMID 35103375)
- corilagin inhibits the reaction [[Methylnitronitrosoguanidine results in increased vitamin E metabolic process] which results in decreased abundance of Vitamin E], in Stomach (PMID 35103375)
- corilagin inhibits the reaction [[Methylnitronitrosoguanidine results in increased vitamin E metabolic process] which results in decreased abundance of Vitamin E], in Liver (PMID 35103375)
- Methylnitronitrosoguanidine results in increased vitamin E metabolic process, in Stomach (PMID 35103375)
- Methylnitronitrosoguanidine results in increased vitamin E metabolic process, in Liver (PMID 35103375)
- [Methylnitronitrosoguanidine results in increased vitamin E metabolic process] which results in decreased abundance of Vitamin E, in Stomach (PMID 35103375)
- [Methylnitronitrosoguanidine results in increased vitamin E metabolic process] which results in decreased abundance of Vitamin E, in Liver (PMID 35103375)
